# SHANK1
Organism: Homo sapiens
Protein name: SH3 and multiple ankyrin repeat domains protein 1

Ligands in cell-cell communication lists:
1. ABCA1 (Phospholipid-transporting ATPase ABCA1): listed by Baccin 2019 (via LIANA), OmniPath ligrecextra; most lists have ligand and receptor the other way round; PMID 16192279
2. SSTR2 (Somatostatin receptor type 2): listed by Baccin 2019 (via LIANA), OmniPath ligrecextra; most lists have ligand and receptor the other way round; PMID 11087996, 10551867